Caption: Hypothetical model of the neural networks affected in PDD and corresponding cognitive deficits. Solid arrows correspond to direct neural connections and colours are indicative of the primary neurotransmitter involved as shown in the key. Dashed arrows connect the relevant dysfunctional neural network to its putative cognitive effects. Purple arrows indicate that a deficit in one cognitive domain contributes to the development of impairment in another domain. Black crosses indicate damage to a neural pathway. The red dashed arrow represents direct projections from prefrontal cortex to the NBM, permitting top-down control of attention from the fronto-parietal network via recruitment of this latter structure and its cortical projections. The limbic, orbitofrontal and associative circuits in the prefrontal cortex correspond to the dissociable fronto-striatal loops of . Note effects of levodopa therapy at improving and worsening executive functions reliant on cognitive flexibility and learning from feedback, respectively. Electrocortical activation refers to cortical EEG desynchonization indicative of the awake/alert state as described in the text, and is driven by corticopetal cholinergic input from the NBM only. Both cholinergic input from NBM and noradrenergic input from the locus ceruleus (LC) modulate processing in sensory cortices to facilitate orienting of attention to stimuli. Cx = cortex; DLPFC = dorsolateral prefrontal cortex; fx = function; GPi = globus pallidus (internus); PPC = posterior parietal cortex; SNpc = substantia nigra pars compacta; VLPFC = ventrolateral prefrontal cortex; VTA = ventral tegmental area.
Paper: Parkinson’s disease dementia: a neural networks perspective. James Gratwicke, et al. Brain. 2015 Jun;138(6):1454-1476. PMC4614131, F3
Pathway figure: Hypothetical model of the neural networks affected in PDD and corresponding cognitive deficits
